MNXR130352: reaction in the MetaNetX namespace

Reaction: Paromomycin phosphate + ADP = ATP + paromomycin
Not balanced or not checked.
EC numbers: 2.7.1

The same reaction in each source database:
- SABIO-RK 11254: ATP + Paromomycin = ADP + Paromomycin phosphate
